Tmem2: innate immunity interactions
Curated in InnateDB. Organism: Mus musculus.

Rela (p65) physically associates with the Tmem2 enhancer (physical association; Tmem2 DNA). chromatin immunoprecipitation assay, macrophage, bone marrow, PMID 23932714